Phenylalanine, tyrosine and tryptophan biosynthesis in Saccharomyces cerevisiae S288C
Subsystem of Dikicioglu2018 - Genome-scale metabolic model of Saccharomyces cerevisiae including comprehensive iron metabolism network (BioModels MODEL1709260000), a genome-scale metabolic model of Saccharomyces cerevisiae S288C. It holds 20 reactions and 14 genes.
The model assigns no subsystems; reactions are grouped by the KEGG pathway of their KEGG reaction, so a group may be only a fragment of its pathway.

1. 2-deoxy-D-arabino-heptulosonate 7-phosphate synthetase
   D-erythrose 4-phosphate + H2O + phosphoenolpyruvate -> 7-phospho-2-dehydro-3-deoxy-D-arabino-heptonic acid + phosphate  (mitochondrion)
   Genes: ARO3

2. 3-deoxy-D-arabino-heptulosonate 7-phosphate synthetase
   D-erythrose 4-phosphate + H2O + phosphoenolpyruvate -> 7-phospho-2-dehydro-3-deoxy-D-arabino-heptonic acid + phosphate  (cytoplasm)
   Genes: ARO4 or ARO3
   Evidence: PMID 2880280

3. 3-dehydroquinate synthase
   7-phospho-2-dehydro-3-deoxy-D-arabino-heptonic acid -> 3-dehydroquinate + phosphate  (cytoplasm)
   Genes: ARO1
   Evidence: PMID 6355828

4. 3-dehydroquinate dehydratase
   3-dehydroquinate -> 3-dehydroshikimate + H2O  (cytoplasm)
   Genes: ARO1

5. shikimate dehydrogenase
   3-dehydroshikimate + H+ + NADPH -> NADP(+) + shikimate  (cytoplasm)
   Genes: ARO1
   Evidence: PMID 6355828

6. prephenate dehydrogenase (NADP)
   NADP(+) + prephenate -> 3-(4-hydroxyphenyl)pyruvate + CO2 + NADPH  (cytoplasm)
   Genes: TYR1
   Evidence: PMID 2697638

7. tyrosine transaminase
   3-(4-hydroxyphenyl)pyruvate + L-glutamate <-> 2-oxoglutarate + L-tyrosine  (cytoplasm)
   Genes: ARO8
   Evidence: PMID 9491082, 9491083

8. phenylalanine transaminase
   2-oxoglutarate + L-phenylalanine <-> keto-phenylpyruvate + L-glutamate  (cytoplasm)
   Genes: ARO8
   Evidence: PMID 9491082, 9491083

9. phenylalanine transaminase
   pyruvate + L-phenylalanine <-> keto-phenylpyruvate + L-alanine  (cytoplasm)
   Genes: ARO9
   Evidence: PMID 9491082, 9491083

10. tyrosine transaminase
   3-(4-hydroxyphenyl)pyruvate + L-alanine <-> pyruvate + L-tyrosine  (cytoplasm)
   Genes: ARO9
   Evidence: PMID 9491082, 9491083

11. shikimate kinase
   ATP + shikimate -> 3-phosphoshikimic acid + ADP + H+  (cytoplasm)
   Genes: ARO1
   Evidence: PMID 6355828

12. 3-phosphoshikimate 1-carboxyvinyltransferase
   3-phosphoshikimic acid + phosphoenolpyruvate -> 5-O-(1-carboxyvinyl)-3-phosphoshikimic acid + phosphate  (cytoplasm)
   Genes: ARO1
   Evidence: PMID 6355828

13. chorismate synthase
   5-O-(1-carboxyvinyl)-3-phosphoshikimic acid -> chorismate + phosphate  (cytoplasm)
   Genes: ARO2
   Evidence: PMID 8971708

14. anthranilate synthase
   chorismate + L-glutamine -> anthranilate + H+ + L-glutamate + pyruvate  (cytoplasm)
   Genes: TRP2 and TRP3
   Evidence: PMID 8001582

15. anthranilate phosphoribosyltransferase
   anthranilate + PRPP -> diphosphate + N-(5-phospho-beta-D-ribosyl)anthranilate  (cytoplasm)
   Genes: TRP4

16. phosphoribosylanthranilate isomerase
   N-(5-phospho-beta-D-ribosyl)anthranilate -> 1-(2-carboxyphenylamino)-1-deoxy-D-ribulose 5-phosphate  (cytoplasm)
   Genes: TRP1
   Evidence: PMID 348687

17. indole-3-glycerol-phosphate synthase
   1-(2-carboxyphenylamino)-1-deoxy-D-ribulose 5-phosphate + H+ -> 1-C-(indol-3-yl)glycerol 3-phosphate + CO2 + H2O  (cytoplasm)
   Genes: TRP3
   Evidence: PMID 6323449

18. chorismate mutase
   chorismate -> prephenate  (cytoplasm)
   Genes: ARO7
   Evidence: PMID 3027508

19. prephenate dehydratase
   H+ + prephenate -> CO2 + H2O + keto-phenylpyruvate  (cytoplasm)
   Genes: PHA2
   Evidence: PMID 7502583

20. tyrosine transaminase
   3-(4-hydroxyphenyl)pyruvate + L-glutamate -> 2-oxoglutarate + L-tyrosine  (peroxisome)
   Genes: AAT2

Genes: ARO3, ARO1, ARO4, TRP4, TRP2, TRP3, ARO7, ARO2, ARO8, TRP1, PHA2, TYR1, AAT2, ARO9